Reaction: an N-acylsphingosine + D-glucose = a beta-D-glucosyl-N-acylsphingosine + H2O
Not balanced or not checked.
Compounds:
- an N-acylsphingosine (MNXM1105909; metacycM:N-Acylsphingosine), C19H36NO3*, charge 0, SMILES [*]C(=O)N[C@@H](CO)[C@H](O)/C=C/CCCCCCCCCCCCC
- D-glucose (MNXM1364061; chebi:4167), C6H12O6, charge 0, SMILES OC[C@H]1OC(O)[C@H](O)[C@@H](O)[C@@H]1O
- a beta-D-glucosyl-N-acylsphingosine (MNXM1371168; metacycM:Glucosyl-acyl-sphingosines), C25H46NO8*, charge 0, SMILES [*]C(=O)N[C@@H](CO[C@@H]1O[C@H](CO)[C@@H](O)[C@H](O)[C@H]1O)[C@H](O)/C=C/CCCCCCCCCCCCC
- H2O (WATER; mnx:WATER), H2O, charge 0, SMILES [H]O[H]

The same reaction in each source database:
- MetaCyc: a beta-D-glucosyl-N-acylsphingosine + H2O => an N-acylsphingosine + D-glucopyranose

Names: glucosylceramidase; glycosylceramidase
EC numbers: 3.2.1.45 (glucosylceramidase); 3.2.1.62 (glycosylceramidase)
Source identifiers: MetaCyc GLUCOSYLCERAMIDASE-RXN
MetaNetX MNXR191948
